# Phenytoin
KEGG compound C07443

Properties:
- Formula: C15H12N2O2
- Exact mass: 252.0899
- Mol weight: 252.27

Classification:
- Prodrugs [br08324.html]

Comment:
- Same as: D00512

Cross-references:
- CAS: 57-41-0
- PubChem: 9647
- ChEBI: 8107
- J-GLOBAL: J2.325F
